MNXR170310: reaction in the MetaNetX namespace

Reaction: a 5'-end adenosine-5'-diphospho-5'-ribonucleotide-tRNA(His) + diphosphate = a 5'-end ribonucleotide-tRNA(His) + ATP
Not balanced or not checked.

The same reaction in each source database:
- Rhea 54556: a 5'-end ribonucleotide-tRNA(His) + ATP + H(+) = a 5'-end adenosine-5'-diphospho-5'-ribonucleotide-tRNA(His) + diphosphate
